PCDHGA11
Organism: Homo sapiens
Protein name: Protocadherin gamma-A11

Ligands in cell-cell communication lists:
1. PCDHGA11 (Protocadherin gamma-A11): listed by CellChatDB v2, ConnectomeDB2025; PCDH signalling; cell-cell contact; inferred from the human pair; PMID 35253643, 32694982, 25171406
2. PCDHA10 (Protocadherin alpha-10): listed by NicheNet v2
3. PCDHA2 (Protocadherin alpha-2): listed by NicheNet v2